# HS2ST1, heparan sulfate 2-O-sulfotransferase 1 (Homo sapiens)

Lipid-related gene in the LIPID MAPS Proteome Database (LMP003473). Gene ID 9653. UniProt Q7LGA3.

Synonyms: dJ604K5.2
Alternate names: heparan sulfate 2-O-sulfotransferase 1; 2OST; 2-O-sulfotransferase
Map Location: 1p22.3
EC Number: 2.8.2.-
Summary: Heparan sulfate biosynthetic enzymes are key components in generating a myriad of distinct heparan sulfate fine structures that carry out multiple biologic activities. This gene encodes a member of the heparan sulfate biosynthetic enzyme family that transfers sulfate to the 2 position of the iduronic acid residue of heparan sulfate. The disruption of this gene resulted in no kidney formation in knockout embryonic mice, indicating that the absence of this enzyme may interfere with the signaling required for kidney formation. Two alternatively spliced transcript variants that encode different proteins have been found for this gene. [provided by RefSeq, Aug 2008]
Function: Catalyzes the transfer of sulfate to the C2-position of selected hexuronic acid residues within the maturing heparan sulfate (HS). 2-O-sulfation within HS, particularly of iduronate residues, is essential for HS to participate in a variety of high- affinity ligand-binding interactions and signaling processes. Mediates 2-O-sulfation of both L-iduronyl and D-glucuronyl residues (By similarity).
Ptm: N-glycosylated.
Similarity: Belongs to the sulfotransferase 3 family.
Subcellular Location: Golgi apparatus membrane ; Single-pass type II membrane protein .
Subunit: Homotrimer. Interacts with the C5-epimerase GLCE (By similarity).
KEGG pathways: Glycosaminoglycan biosynthesis - heparan sulfate / heparin
Reactome pathways: Glycosaminoglycan metabolism; Heparan sulfate/heparin (HS-GAG) metabolism; HS-GAG biosynthesis
GO function: sulfotransferase activity (IEA)
GO process: carbohydrate metabolic process (TAS); glycosaminoglycan biosynthetic process (TAS); glycosaminoglycan metabolic process (TAS); small molecule metabolic process (TAS)
GO component: Golgi membrane (TAS); integral component of membrane (IEA); membrane (IDA)
Domains: Heparan sulphate 2-O-sulfotransferase; P-loop containing nucleoside triphosphate hydrolase; Sulfotransferase